Oas1e (MGI:MGI:2180856)
GO-CAM causal activity model. Organism: Mus musculus.

Annotated activities:
- Oas1e has double-stranded RNA binding [direct assay: PMID 12396720]